Reported enzyme targets of 3-bromopyruvate (shown in red boxes)
Targeting Cancer Cells using 3-bromopyruvate for Selective Cancer Treatment. Hussam H. Baghdadi. Saudi J Med Med Sci. 2017 Jan-Apr;5(1):9-19. PMC6298280, F3

Reported enzyme targets of 3-bromopyruvate (shown in red boxes). 3-bromopyruvate targets Warburg effect at many points of glycolysis pathway. ATP: Adenosine triphosphate, ADP: Adenosine diphosphate, HK II: Hexokinase II, VDAC: Voltage-dependent anion channels, IMM: Inner mitochondrial membrane, OMM: Outer mitochondrial membrane, ANC: Adenine nucleotide carrier, PIC: Inorganic phosphate carrier, GAP: Glyceraldehyde-3-phosphate, GAPDH: Glyceraldehyde-3-phosphate dehydrogenase, PC: Pyruvate carboxylase, PDH: Pyruvate dehydrogenase, 1,3DPG: 1,3 diphosphoglycerate.
